# inositol transport system permease protein
KEGG ortholog K17214

[Pathways]
- ABC transporters (map02010)

[Functional classification]
- KEGG Orthology (KO) > Brite Hierarchies > Protein families: signaling and cellular processes > Transporters
- Transporters > ABC transporters, prokaryotic type > Saccharide, polyol, and lipid transporters > Inositol transporter

[Cross-references]
- COG: COG1172
- TC: 3.A.1.2

[References]
- Boutte CC et al. Genetic and computational identification of a conserved bacterial metabolic module. PLoS Genet 4:e1000310 (2008) doi:10.1371/journal.pgen.1000310
